Oxytocin
Sus scrofa, Comparative Toxicogenomics Database, MeSH D010121

Interactions in context:
- GHRL protein results in increased secretion of Oxytocin (PMID 19528263)
- STAT1 protein inhibits the reaction [GHRL protein results in increased secretion of Oxytocin] (PMID 19528263)
- STAT1 protein results in increased secretion of Oxytocin (PMID 19528263)
